(Gal)2 (LFuc)1 (Man)2 (Ino-P)1
KEGG glycan G11305

## Properties
  Mass: 794.7 (Ino-P)
  Composition: (Gal)2 (LFuc)1 (Man)2 (Ino-P)1

## Cross-references
  GlyTouCan: G56972IT
  JCGGDB: JCGG-STR015485

## References
  Jennemann R et al. Glycoinositolphosphosphingolipids (basidiolipids) of higher mushrooms. Eur J Biochem 268:1190-205 (2001) PMID:11231270
